# Sivelestat
KEGG drug group DG01401

Members
- D03788  Sivelestat (USAN/INN)
- D01918  Sivelestat sodium (USAN); Sivelestat sodium hydrate (JP18); Sivelestat sodium for injection (JP18)  <JP>
